MNXR150945: geranylgeranyl-diphosphate diphosphate-lyase [(R)-cembrene-A-forming]

Reaction: diphosphate (MNXM11) + (R)-cembrene A (MNXM1364003) = (2E,6E,10E)-geranylgeranyl diphosphate (MNXM728266)
Mass and charge balanced.
Compounds:
- diphosphate (MNXM11; chebi:33019), HO7P2, charge -3, SMILES [H]OP(=O)([O-])OP(=O)([O-])[O-]
- (R)-cembrene A (MNXM1364003; chebi:82800), C20H32, charge 0, SMILES C=C(C)[C@H]1C/C=C(\C)CC/C=C(\C)CC/C=C(\C)CC1
- (2E,6E,10E)-geranylgeranyl diphosphate (MNXM728266; chebi:58756), C20H33O7P2, charge -3, SMILES CC(C)=CCC/C(C)=C/CC/C(C)=C/CC/C(C)=C/COP(=O)([O-])OP(=O)([O-])[O-]
EC numbers: 4.2.3.150 (cembrene A synthase)

The same reaction in each source database:
- KEGG R10898 (geranylgeranyl-diphosphate diphosphate-lyase [(R)-cembrene-A-forming]): Geranylgeranyl diphosphate <=> Neocembrene + Diphosphate
- Rhea 42996: (2E,6E,10E)-geranylgeranyl diphosphate = (R)-cembrene A + diphosphate
